Organism: Homo sapiens
Source: UniProt keyword, keyword

Members (94):
- ABHD2, ABHD4, AKR1D1, APOC2, APOC3, ASPG, BSCL2, CEL, CLPS, DAGLA, DAGLB, DDHD2, ENPP2, ENPP6, FAAH, FAAH2, GALC, IAH1, LDAH, LIPA, LIPC, LIPE, LIPF, LIPG, LIPH, LIPI, LIPJ, LIPK, LIPM, LIPN, LPL, MGLL, NAAA, NAPEPLD, NCEH1, NEU1, NEU2, NEU3, NEU4, PAFAH1B1, PAFAH1B2, PAFAH1B3, PAFAH2, PCCA, PLA1A, PLA2G12A, PLA2G15, PLA2G2D, PLA2G2F, PLA2G4A
- PLA2G4B, PLA2G4D, PLA2G4E, PLA2G4F, PLA2G5, PLA2G7, PLAAT1, PLAAT2, PLAAT3, PLAAT4, PLBD1, PLBD2, PLCB1, PLCB2, PLCB3, PLCB4, PLCD1, PLCD3, PLCD4, PLCE1, PLCG1, PLCG2, PLCH1, PLCH2, PLCXD2, PLCXD3, PLCZ1, PLD1, PLD2, PLD6, PNLIP, PNLIPRP2, PNLIPRP3, PNPLA2, PNPLA4, PNPLA5, PNPLA6, PNPLA7, PNPLA8, PRDX6, RAB7A, SMPDL3B, SPART, SULT2A1

Category: Lipid degradation